The Camalexin Biosynthetic Pathway in Arabidopsis.The carboxypeptidase cleaving off the Gly residue of Gamma-Glu-Cys(IAN)-Gly or Cys(IAN)-Gly is currently unknown, though PCS1 has been proposed to carry out the reaction (; )
Assigning Gene Function in Biosynthetic Pathways: Camalexin and Beyond. Morten Emil Møldrup, et al. Plant Cell. 2013 Feb;25(2):360-367. PMC3608764, F1

The Camalexin Biosynthetic Pathway in Arabidopsis.The carboxypeptidase cleaving off the Gly residue of γ-Glu-Cys(IAN)-Gly or Cys(IAN)-Gly is currently unknown, though PCS1 has been proposed to carry out the reaction (; ). The sequential order of the two consecutive reactions in the conversion of γ-Glu-Cys(IAN)-Gly to Cys(IAN) is not known. However, γ-Glu-Cys(IAN)-Gly, γ-Glu-Cys(IAN), and Cys(IAN), but not Cys(IAN)-Gly, have been found in Arabidopsis plants with induced camalexin biosynthesis (; ).
